benzyloxyresorufin
Danio rerio, Comparative Toxicogenomics Database, MeSH C057754

Interactions in context:
- CYP1A protein affects the metabolism of benzyloxyresorufin (PMID 20599672)
- CYP1B1 protein affects the metabolism of benzyloxyresorufin (PMID 20599672)
- CYP1C1 protein affects the metabolism of benzyloxyresorufin (PMID 20599672)
- CYP1C2 protein affects the metabolism of benzyloxyresorufin (PMID 20599672)
- CYP1D1 protein affects the metabolism of benzyloxyresorufin (PMID 20599672)
